MNXR149718: R06976

Reaction: N-phospho-L-lombricine + H(+) + ADP = ATP + L-lombricine
Mass and charge balanced.
Compounds:
- N-phospho-L-lombricine (MNXM1371676; chebi:58356), C6H14N4O9P2, charge -2, SMILES [NH2+]=C(NCCOP(=O)([O-])OC[C@H]([NH3+])C(=O)[O-])NP(=O)([O-])[O-]
- H(+) (MNXM1; mnx:PROTON), H, charge 1, SMILES [H+]
- ADP (MNXM40333; chebi:456216), C10H12N5O10P2, charge -3, SMILES NC1=NC=NC2=C1N=CN2[C@@H]1O[C@H](COP(=O)([O-])OP(=O)([O-])[O-])[C@@H](O)[C@H]1O
- ATP (MNXM3; chebi:30616), C10H12N5O13P3, charge -4, SMILES NC1=NC=NC2=C1N=CN2[C@@H]1O[C@H](COP(=O)([O-])OP(=O)([O-])OP(=O)([O-])[O-])[C@@H](O)[C@H]1O
- L-lombricine (MNXM736568; chebi:57825), C6H15N4O6P, charge 0, SMILES NC(=[NH2+])NCCOP(=O)([O-])OC[C@H]([NH3+])C(=O)[O-]
EC numbers: 2.7.3.5 (lombricine kinase)

The same reaction in each source database:
- KEGG R06976: ATP + Lombricine <=> ADP + N-Phospholombricine
- Rhea 23292: L-lombricine + ATP = N-phospho-L-lombricine + ADP + H(+)
- ModelSEED rxn04785 (R06976): ATP + Lombricine = ADP + H+ + N-Phospholombricine
